Organism: Bacillus subtilis 168
Source: SubtiWiki

Targets (36):
- yufS (BSU_31590), unknown: unknown
- yhfH (BSU_10230), unknown: unknown
Operon artP-artQ-artR
  - artP (BSU_23980), high affinity arginine ABC transporter (binding protein): unknown
  - artQ (BSU_23970), high affinity arginine ABC transporter (permease): unknown
  - artR (BSU_23960), high affinity arginine ABC transporter (ATP-binding protein): unknown
Operon proB-proA
  - proB (BSU_13120), glutamate 5-kinase: unknown
  - proA (BSU_13130), glutamate-5-semialdehyde dehydrogenase: unknown
- rpsNB (BSU_08880), alternative ribosomal protein S14*: unknown
Operon opuCA-opuCB-opuCC-opuCD
  - opuCA (BSU_33830), glycine betaine/carnitine/choline/arsenobetaine/arsenocholine ABC transporter (ATP-binding protein): unknown
  - opuCB (BSU_33820), glycine betaine/carnitine/choline/arsenobetaine/arsenocholine ABC transporter: unknown
  - opuCC (BSU_33810), glycine betaine/carnitine/choline/arsenobetaine/arsenocholine ABC transporter (binding protein): unknown
  - opuCD (BSU_33800), glycine betaine/carnitine/choline/arsenobetaine/arsenocholine ABC transporter: unknown
Operon hisZ-hisG-hisD-hisB-hisH-hisA-hisF-hisI
  - hisZ (BSU_34930), regulatory subunit for ATP phosphoribosyltransferase (HisG): unknown
  - hisG (BSU_34920), ATP phosphoribosyltransferase: unknown
  - hisD (BSU_34910), histidinol dehydrogenase: unknown
  - hisB (BSU_34900), imidazoleglycerol-phosphate dehydratase: unknown
  - hisH (BSU_34890), imidazole glycerol phosphate synthase (glutaminase subunit): unknown
  - hisA (BSU_34880), phosphoribosylformimino-5-aminoimidazole carboxamide ribotide isomerase, homologue to HisF: unknown
  - hisF (BSU_34870), imidazole glycerol phosphate synthase (synthase subunit): unknown
  - hisI (BSU_34860), phosphoribosyl-AMP cyclohydrolase /phosphoribosyl-ATP pyrophosphohydrolase: unknown
- yoyE (BSU_19639), unknown: unknown
Operon argC-argJ-argB-argD-carA-carB-argF
  - argC (BSU_11190), N-acetyl-g-glutamyl-phosphate reductase: unknown
  - argJ (BSU_11200), N-acetylglutamate synthase: unknown
  - argB (BSU_11210), N-acetylglutamate 5-phosphotransferase (a.k.a. acetylglutamate kinase): unknown
  - argD (BSU_11220), acetylornithine transaminase: unknown
  - carA (BSU_11230), carbamoyl-P transferase (arginine) (subunit A): unknown
  - carB (BSU_11240), carbamoyl-P transferase (arginine) (subunit B): unknown
  - argF (BSU_11250), ornithine carbamoyltransferase: unknown
Operon argG-argH
  - argG (BSU_29450), argininosuccinate synthase, reversible: unknown
  - argH (BSU_29440), argininosuccinate lyase: unknown
- frlM (BSU_32580), fructosevaline ABC transporter (permease): unknown
- frlP (BSU_32550), fructosevaline ABC transporter (ATP-binding protein): unknown
- frlN (BSU_32590), fructosevaline ABC transporter (permease): unknown
- frlO (BSU_32600), fructosevaline ABC transporter (binding protein): unknown
- frlD (BSU_32570), fructosamine kinase: unknown
- frlB (BSU_32610), fructoselysine-6-P-glycosidase: unknown

Regulon: rnpM regulon
modulator of RNase P
Function: control of tRNA maturation
Locus: BSU_16610
